6-deoxyerythronolide B synthase EryAII
KEGG ortholog K24563
Symbol: eryAII
EC: 2.3.1.94

Reactions catalysed:
* Propanoyl-CoA + 6 (S)-Methylmalonyl-CoA + 6 NADPH + 6 H+ <=> 6-Deoxyerythronolide B + 7 CoA + 6 CO2 + H2O + 6 NADP+ (R00918)

Pathways:
* Biosynthesis of 12-, 14- and 16-membered macrolides (map00522)
* Type I polyketide structures (map01052)
* Metabolic pathways (map01100)

Modules:
* Erythromycin biosynthesis, propanoyl-CoA + methylmalonyl-CoA => deoxyerythronolide B => erythromycin A/B (M00774)

Functional classification:
* KEGG Orthology (KO) > Brite Hierarchies > Protein families: metabolism > Polyketide biosynthesis proteins
* Enzymes > 2. Transferases > 2.3  Acyltransferases > 2.3.1  Transferring groups other than aminoacyl groups > 2.3.1.94  6-deoxyerythronolide-B synthase
* Polyketide biosynthesis proteins > Polyketide synthase (PKS) > Modular type I PKS > cis-AT PKS > Erythronolide PKS

Cross-references:
* GO: 0047879

References:
* Caffrey P et al. Identification of DEBS 1, DEBS 2 and DEBS 3, the multienzyme polypeptides of the erythromycin-producing polyketide synthase from Saccharopolyspora erythraea. FEBS Lett 304:225-8 (1992) PMID:1618327
* Staunton J and Wilkinson B. Biosynthesis of Erythromycin and Rapamycin. Chem Rev 97:2611-2630 (1997) doi:10.1021/cr9600316
